Organism: Clostridium kluyveri DSM 555
Source: RegPrecise 3
Regulator type: RNA regulatory element
Size: 10 genes in 3 operons
Method: comparative genomics reconstruction; positions are relative to the first gene's start codon

Regulated operons:
Operon purE-purC-purF-purM-purN-purH-purD
  Element: TATCATAAACAAATA... at -304 (score 70.9)
  purE (CKL_2689): Phosphoribosylaminoimidazole carboxylase catalytic subunit (EC 4.1.1.21)
  purC (CKL_2688): Phosphoribosylaminoimidazole-succinocarboxamide synthase (EC 6.3.2.6)
  purF (CKL_2687): Amidophosphoribosyltransferase (EC 2.4.2.14)
  purM (CKL_2686): Phosphoribosylformylglycinamidine cyclo-ligase (EC 6.3.3.1)
  purN (CKL_2685): Phosphoribosylglycinamide formyltransferase (EC 2.1.2.2)
  purH (CKL_2684): Phosphoribosylaminoimidazolecarboxamide formyltransferase (EC 2.1.2.3) / IMP cyclohydrolase (EC 3.5.4.10)
  purD (CKL_2683): Phosphoribosylamine--glycine ligase (EC 6.3.4.13)
Operon guaB-guaA
  Element: AATAAGTTCTTTATT... at -197 (score 21.6)
  guaB (CKL_0465): Inosine-5'-monophosphate dehydrogenase (EC 1.1.1.205)
  guaA (CKL_0466): GMP synthase [glutamine-hydrolyzing] (EC 6.3.5.2)
Operon pbuO
  Element: CTAAATTTTTCGATA... at -178 (score 72.2)
  pbuO (CKL_2693): xanthine/uracil permease family protein

Regulon: Purine regulon
Biological process: Purine metabolism
Effector: Adenine; Guanine
Regulator family: RF00167
Regulog: Purine - Clostridiaceae
